Secobarbital
Homo sapiens, Comparative Toxicogenomics Database, MeSH D012631

Secobarbital results in decreased phosphorylation of protein:
- MAPK1, MAPK3 (PMID 15263067)

Secobarbital results in increased activity of protein:
- NR1I2 (PMID 21068194)

Interactions in context:
- Secobarbital inhibits the reaction [CYP3A4 protein results in increased oxidation of 7-benzyloxy-4-trifluoromethylcoumarin] (PMID 19299527)
- Secobarbital inhibits the reaction [[Tetradecanoylphorbol Acetate co-treated with Ionomycin] results in increased expression of JUN mRNA] (PMID 15263067)
- Secobarbital inhibits the reaction [[Tetradecanoylphorbol Acetate co-treated with Ionomycin] results in increased activity of KRAS protein] (PMID 15263067)
- Secobarbital inhibits the reaction [Guanosine 5'-O-(3-Thiotriphosphate) results in increased activity of RAC1 protein] (PMID 15263067)
